Text mining of the figure suggests these Homo sapiens genes: IRAK1, IKBKG, TRAF6, NFKB1, CHUK, NFKB2, RELA, IKBKB, RELB, REL

Caption: IRAK1 and TRAF6 are adaptor proteins producing IKK that frees the NF-κB from inhibition by IκB. The NF-κB induced miRNA, targets the IRAK1/TRAF6 mRNA. The sign “+” indicates activation whereas the sign “-“indicates repression.
Paper: MicroRNAs Modulate the Dynamics of the NF-κB Signaling Pathway. Candida Vaz, et al. PLoS One. 2011;6(11):e27774. PMC3219691, F2
Pathway figure: MicroRNAs Modulate the Dynamics of the NFKB Signaling Pathway
